Neuraminidase (gene NA, UniProt P26143, HMDBP14267)

Organism: Influenza A virus (A/camel/Mongolia/1982(H1N1))
EC: 3.2.1.18
Specific function: Catalyzes the removal of terminal sialic acid residues from viral and cellular glycoconjugates. Cleaves off the terminal sialic acids on the glycosylated HA during virus budding to facilitate virus release. Additionally helps virus spread through the circulation by further removing sialic acids from the cell surface. These cleavages prevent self-aggregation and ensure the efficient spread of the progeny virus from cell to cell. Otherwise, infection would be limited to one round of replication. Described as a receptor-destroying enzyme because it cleaves a terminal sialic acid from the cellular receptors. May facilitate viral invasion of the upper airways by cleaving the sialic acid moieties on the mucin of the airway epithelial cells. Likely to plays a role in the budding process through its association with lipid rafts during intracellular transport. May additionally display a raft-association independent effect on budding. Plays a role in the determination of host range restriction on replication and virulence. Sialidase activity in late endosome/lysosome traffic seems to enhance virus replication.

Gene Ontology
Biological process: metabolic process
Cellular component: host cell plasma membrane; integral to membrane; virion membrane
Molecular function: exo-alpha-(2->8)-sialidase activity; exo-alpha-(2->6)-sialidase activity; exo-alpha-(2->3)-sialidase activity; metal ion binding

References
PMID 8249279, PMID 16192481, PMID 15567494, PMID 15744059